ZNF148: innate immunity interactions
Curated in InnateDB. Organism: Homo sapiens.

- ZNF148 physically associates with CDKN1A promoter (physical association; CDKN1A DNA). chromatin immunoprecipitation assay, epithelial cell, hepatoma cell, PMID 22214764